Text mining of the figure suggests these Homo sapiens genes: KIF7, SUFU, GLI3, GLI2, SMO, PTCH1, SHH

Caption: Sonic hedgehog signaling pathway. Two states are depicted. Under normal conditions, PTCH1 inhibits the activity of SMO protein, thereby inhibiting the downstream pathway. COS2/Kif7 and PKA play a negative regulatory role. When PTCH1 binds with SHH, the inhibition of SMO is released and the GLI protein and microtubule complex enters the nucleus to activate downstream target gene transcription.
Paper: The Role of Sonic Hedgehog Pathway in the Development of the Central Nervous System and Aging-Related Neurodegenerative Diseases. Chen Yang, et al. Front Mol Biosci. 2021;8:711710. PMC8295685, F1
Pathway figure: Sonic Hedgehog Pathway in the Development of the Central Nervous System and Aging-Related Neurodegenerative Diseases
